Pathway figure: c-MET transactivation
Paper: An overview of the c-MET signaling pathway. Shawna Leslie Organ, et al. Ther Adv Med Oncol. 2011 Nov;3(1 Suppl):S7-S19. PMC3225017, F3
Possible Homo sapiens genes, matched automatically to the figure's text: HGF, CD44, ICAM1, PI3, SRC, GRB2

Caption: c-MET transactivation. The potency and endurance of c-MET-triggered pathways is secured by a network of upstream signaling co-receptors that physically associate with c-MET at the cell surface. c-MET membrane partners can then amplify and/or diversify c-MET-dependent biochemical inputs and translate them into meaningful (and specific) biological outcomes. The v6 splice variant of the hyaluronan receptor CD44 links c-MET signaling to the actin cytoskeleton via the growth factor receptor-bound protein 2 (GRB2) and the ezrin, radixin, moesin (ERM) family of proteins in order to recruit son of sevenless (SOS), which then amplifies RAS-ERK signaling. Intercellular adhesion molecule 1 (ICAM-1) can substitute for CD44v6 as a co-receptor for c-MET in CD44v6 knockout mice, resulting in similar c-MET pathway activation. c-MET binding to integrin α6β4 creates a supplementary docking platform for the binding of signaling adaptors, leading to specific enhancement of phosphatidylinositol 3-kinase (PI3K), RAS and SRC activation. c-MET can also be activated by G-protein coupled receptors (GPCRs), although the functional outcome of this interaction is not well characterized. Crosstalk between c-MET and other receptor tyrosine kinases (RTKs) has also been studied in great depth because of its potential importance in the development of resistance to cancer therapeutics. Examples of these RTKs include the semaphorin receptors, the epidermal growth factor receptor (EGFR) family of receptors, the recepteur d'origine nantais (RON), platelet-derived growth factor receptor (PDGFR) and Axl; the list continues to grow. Adapted from and Corso et al. [2005] HGF, hepatocyte growth factor; SHC, src homolgy 2 domain-containing; SHP2, src homology 2 domain-containing phosphatase 2.
